IFNA and IFNB bind to the type I IFN receptor (IFNAR) and activate the expression of numerous ISGs via the JAK/STAT pathway
Antiviral Innate Immunity: Introduction. Friedemann Weber. Encyclopedia of Virology. 2020 :577-583. PMC7157451, F2

IFN-α and IFN-β bind to the type I IFN receptor (IFNAR) and activate the expression of numerous ISGs via the JAK/STAT pathway. OAS, ISG20, Mx, ADAR, PKR, Tetherin, Viperin and IFIT1 are examples of proteins with antiviral activity. IRF-7 amplifies the IFN response by upregulating PAMP-dependent expression of several IFN subtypes.

Candidate Homo sapiens genes, from OCR of the figure and alias matching: ISG20, ADAR, JAK1, TYK2, IFIT1, STAT1, STAT2, IRF3, IRF7, IRF9
